Organism: Homo sapiens

Complexes listed under this subunit:
- [this subunit] x4 [PDB; PDB:6mw7]

Subunit: SMCHD1